MNXR126104: H+/K+-exchanging ATPase

Reaction: PMF [side 1] + H(+) [side 2] + ADP [side 2] + K(+) [side 2] + phosphate [side 2] = PMF [side 2] + ATP [side 2] + K(+) [side 1] + H2O [side 2]
Mass and charge balanced. Transport between compartments.
Compounds:
- PMF (MNXM01; mnx:PMF), H, charge 1, SMILES [H+]
- H(+) (MNXM1; mnx:PROTON), H, charge 1, SMILES [H+]
- ADP (MNXM40333; chebi:456216), C10H12N5O10P2, charge -3, SMILES NC1=NC=NC2=C1N=CN2[C@@H]1O[C@H](COP(=O)([O-])OP(=O)([O-])[O-])[C@@H](O)[C@H]1O
- K(+) (MNXM95; chebi:29103), K, charge 1, SMILES [K+]
- phosphate (MNXM9; chebi:43474), HO4P, charge -2, SMILES [H]OP(=O)([O-])[O-]
- ATP (MNXM3; chebi:30616), C10H12N5O13P3, charge -4, SMILES NC1=NC=NC2=C1N=CN2[C@@H]1O[C@H](COP(=O)([O-])OP(=O)([O-])OP(=O)([O-])[O-])[C@@H](O)[C@H]1O
- H2O (WATER; mnx:WATER), H2O, charge 0, SMILES [H]O[H]

The same reaction in each source database:
- ModelSEED rxn13842 (H+/K+-exchanging ATPase; HKatp): H2O [inside] + ATP [inside] + H+ [inside] + K+ [outside] = ADP [inside] + Phosphate [inside] + 2 H+ [outside] + K+ [inside]
